Ubiquitin E3 ligase (CRY2, SKP1A, CUL1, FBXL3)

Organism: Homo sapiens

Subunits
Cryptochrome-2 (CRY2, UniProt Q49AN0). Blue light-dependent regulator of the circadian feedback loop. Inhibits CLOCK|NPAS2-ARNTL E box-mediated transcription. Acts, in conjunction with CRY2, in maintaining period length and circadian rhythmicity. Has no photolyase activity. Capable of translocating circadian clock core proteins such as PER proteins to the nucleus. May inhibit CLOCK|NPAS2-ARNTL transcriptional activity through stabilizing the unphosphorylated form of ARNTL
Cullin-1 (CUL1, UniProt Q13616). Core component of multiple cullin-RING-based SCF (SKP1-CUL1-F-box protein) E3 ubiquitin-protein ligase complexes, which mediate the ubiquitination of proteins involved in cell cycle progression, signal transduction and transcription. In the SCF complex, serves as a rigid scaffold that organizes the SKP1-F-box protein and RBX1 subunits. May contribute to catalysis through positioning of the substrate and the ubiquitin-conjugating enzyme. The E3 ubiquitin-protein ligase activity of the complex is dependent on the neddylation of the cullin subunit and exchange of the substrate recognition component is mediated by TIP120A/CAND1. The functional specificity of the SCF complex depends on the F-box protein as substrate recognition component. SCF(BTRC) and SCF(FBXW11) direct ubiquitination of CTNNB1 and participate in Wnt signaling. SCF(FBXW11) directs ubiquitination of phosphorylated NFKBIA. SCF(BTRC) directs ubiquitination of NFKBIB, NFKBIE, ATF4, SMAD3, SMAD4, CDC25A, FBXO5 and probably NFKB2. SCF(SKP2) directs ubiquitination of phosphorylated CDKN1B/p27kip and is involved in regulation of G1/S transition. SCF(SKP2) directs ubiquitination of ORC1, CDT1, RBL2, ELF4, CDKN1A, RAG2, FOXO1A, and probably MYC and TAL1. SCF(FBXW7) directs ubiquitination of cyclin E, NOTCH1 released notch intracellular domain (NICD), and probably PSEN1. SCF(FBXW2) directs ubiquitination of GCM1. SCF(FBXO32) directs ubiquitination of MYOD1. SCF(FBXO7) directs ubiquitination of BIRC2 and DLGAP5. SCF(FBXO33) directs ubiquitination of YBX1. SCF(FBXO1) directs ubiquitination of BCL6 and DTL but does not seem to direct ubiquitination of TP53. SCF(BTRC) mediates the ubiquitination of NFKBIA at 'Lys-21' and 'Lys-22'; the degradation frees the associated NFKB1-RELA dimer to translocate into the nucleus and to activate transcription. SCF(CCNF) directs ubiquitination of CCP110. SCF(FBXL3) and SCF(FBXL21) direct ubiquitination of CRY1 and CRY2. SCF(FBXO9) direct ubiquitination of TTI1 and TELO2. SCF(FBXO10) directs ubiquitination of BCL2.
F-box/LRR-repeat protein 3 (FBXL3, UniProt Q9UKT7). Substrate-recognition component of the SCF(FBXL3) E3 ubiquitin ligase complex involved in circadian rhythm function. Plays a key role in the maintenance of both the speed and the robustness of the circadian clock oscillation. The SCF(FBXL3) complex mainly acts in the nucleus and mediates ubiquitination and subsequent degradation of CRY1 and CRY2. Activity of the SCF(FBXL3) complex is counteracted by the SCF(FBXL21) complex.
S-phase kinase-associated protein 1 (SKP1, UniProt P63208). Essential component of the SCF (SKP1-CUL1-F-box protein) ubiquitin ligase complex, which mediates the ubiquitination of proteins involved in cell cycle progression, signal transduction and transcription. In the SCF complex, serves as an adapter that links the F-box protein to CUL1. The functional specificity of the SCF complex depends on the F-box protein as substrate recognition component. SCF(BTRC) and SCF(FBXW11) direct ubiquitination of CTNNB1 and participate in Wnt signaling. SCF(FBXW11) directs ubiquitination of phosphorylated NFKBIA. SCF(BTRC) directs ubiquitination of NFKBIB, NFKBIE, ATF4, SMAD3, SMAD4, CDC25A, FBXO5 and probably NFKB2. SCF(SKP2) directs ubiquitination of phosphorylated CDKN1B/p27kip and is involved in regulation of G1/S transition. SCF(SKP2) directs ubiquitination of ORC1, CDT1, RBL2, ELF4, CDKN1A, RAG2, FOXO1A, and probably MYC and TAL1. SCF(FBXW7) directs ubiquitination of cyclin E, NOTCH1 released notch intracellular domain (NICD), and probably PSEN1. SCF(FBXW2) directs ubiquitination of GCM1. SCF(FBXO32) directs ubiquitination of MYOD1. SCF(FBXO7) directs ubiquitination of BIRC2 and DLGAP5. SCF(FBXO33) directs ubiquitination of YBX1. SCF(FBXO11) directs ubiquitination of BCL6 and DTL but does not seem to direct ubiquitination of TP53. SCF(BTRC) mediates the ubiquitination of NFKBIA at 'Lys-21' and 'Lys-22'; the degradation frees the associated NFKB1-RELA dimer to translocate into the nucleus and to activate transcription. SCF(CCNF) directs ubiquitination of CCP110. SCF(FBXL3) and SCF(FBXL21) direct ubiquitination of CRY1 and CRY2. SCF(FBXO9) direct ubiquitination of TTI1 and TELO2. SCF(FBXO10) direct ubiquitination of BCL2.